MNXR149810: alkanesulfonate, reduced-FMN:oxygen oxidoreductase

Reaction: FMNH2 (MNXM1107623) + Alkanesulfonate (MNXM729200) + O2 (MNXM735438) = FMN (MNXM1364147) + an aldehyde (MNXM277) + sulfite (MNXM726339) + H2O (WATER)
Not balanced or not checked.
EC numbers: 1.14.14.5 (alkanesulfonate monooxygenase)

The same reaction in each source database:
- ModelSEED rxn07204 (alkanesulfonate, reduced-FMN:oxygen oxidoreductase; R07210): O2 + FMNH2 + Alkanesulfonate = H2O + FMN + Sulfite + RCHO
